Protein: KDR (kinase insert domain receptor)
Species: Homo sapiens
Database: PhosphoSitePlus regulatory sites
Protein type: EC 2.7.10.1; KINASE; Kinase, protein; Membrane protein, integral; Protein kinase, TK; Protein kinase, tyrosine (receptor)
UniProt: P35968

Modified sites with a known effect (11):
- S229 phosphorylation: RIYDVVLsPSHGIEL | domain Ig_3 | function: receptor internalization, inhibited | process: cell motility, induced; cell adhesion, altered | note: mediates cell invasion and migration | PMID 27438154
- Y801 phosphorylation: GGELKTGyLSIVMDP | function: activity, induced; molecular association, regulation; phosphorylation | protein binding: PIK3R1 (induced) | note: PIK3R1, eNOS, and AKT phosphorylation; necessary for TNF but not VEGF activation of AKT;  stimulates NO2 release | PMID 14532277; 17303569
- R819 methylation: PLDEHCErLPYDASK | function: molecular association, regulation; phosphorylation | process: cytoskeletal reorganization | protein binding: Src (induced) | note: mediates filopodia in endothelial cells; induces phosphorylation at Y822 | PMID 35942094
- Y822 phosphorylation: EHCERLPyDASKWEF | function: molecular association, regulation | process: cytoskeletal reorganization | protein binding: Src (induced) | note: mediates filopodia in endothelial cells | PMID 35942094
- Y951 phosphorylation: RFRQGKDyVGAIPVD | domain PK_Tyr_Ser-Thr | function: activity, induced; molecular association, regulation; receptor internalization, altered; phosphorylation; enzymatic activity, induced | process: cell growth, induced; cell motility, altered | protein binding: PLCG1 (induced) | PMID 10102632; 11435426; 16891660; 28817576
- Y996 phosphorylation: EEAPEDLyKDFLTLE | domain PK_Tyr_Ser-Thr | function: molecular association, regulation; receptor internalization, altered; enzymatic activity, induced | process: cell growth, induced; signaling pathway regulation | protein binding: PLCG1 (induced) | PMID 10102632; 15459012; 25119572
- Y1054 phosphorylation: FGLARDIyKDPDYVR | domain PK_Tyr_Ser-Thr | function: molecular association, regulation; receptor internalization, altered; enzymatic activity, induced | protein binding: PLCG1 (induced); CBL (induced) | PMID 10102632; 17372230
- Y1059 phosphorylation: DIYKDPDyVRKGDAR | domain PK_Tyr_Ser-Thr | function: molecular association, regulation; receptor internalization, altered; phosphorylation; enzymatic activity, induced | process: cell cycle regulation; cell differentiation, altered; cell growth, induced; cell growth, altered | protein binding: Src (induced); PLCG1 (induced); CBL (induced) | PMID 10102632; 11435426; 16891660; 16946136; 17372230; 19050761
- Y1175 phosphorylation: AQQDGKDyIVLPISE | function: molecular association, regulation; enzymatic activity, induced; phosphorylation | process: carcinogenesis, induced; cell growth, induced; cell motility, induced; cell motility, inhibited; transcription, altered; signaling pathway regulation; cell growth, altered | protein binding: PLCG1 (induced); NRP1 (induced); SHC1 (induced); SHC2 (induced); SHB (induced) | PMID 10749680; 11103941; 11387210; 12214271; 14532277; 15026417; 17110601; 17303569; 21653826; 21893193; 25119572; 35081345; 37643615
- Y1214 phosphorylation: VCDPKFHyDNTAGIS | function: molecular association, regulation; enzymatic activity, induced | process: carcinogenesis, induced; cell motility, altered; cell motility, inhibited; cytoskeletal reorganization | protein binding: NCK1 (induced); Fyn (induced) | PMID 14724572; 16966330; 20176926; 35081345
- K1270 sumoylation: VLASEELkTLEDRTK | function: phosphorylation | PMID 30120232
